Organism: Homo sapiens

Regulation collected from pathway and interaction resources:
- CTLA4 (Cytotoxic T-lymphocyte protein 4) acts on [this gene product] [TCRcuration; PMID 16227604, 19405949, 23109003]
- ATM (Serine-protein kinase ATM) inhibits [this gene product] [BioGRID, SPIKE; PMID 22759405, 15510216]
- CSNK2A1 (Casein kinase II subunit alpha) acts on [this gene product] [HPRD, PhosphoPoint; PMID 9139659]
- Signalling regulators without a cited paper, each inhibits [this gene product]: MAX, MYC [Wang]; MTOR [Cui2007, Wang]
- Signalling regulators without a cited paper, each activates [this gene product]: PRKACB [Cui2007, Wang]; PRKCA, TNF [Wang]
- YY1 (Transcriptional repressor protein YY1) induces transcription of [this gene product] [ENCODE-proximal, GEREDB, ReMap, TFactS, DoRothEA confidence A; PMID 10585862, 1078742]
- AR (Androgen receptor) regulates transcription of [this gene product] [HTRIdb; PMID 20610535]
- CREB1 (Cyclic AMP-responsive element-binding protein 1) induces transcription of [this gene product] [NTNU.Curated; PMID 22827437]
- CTCF (Transcriptional repressor CTCF) induces transcription of [this gene product] [DoRothEA-A, JASPAR, ORegAnno, PAZAR, DoRothEA confidence A; PMID 22951020]
- ETS1 (Protein C-ets-1) induces transcription of [this gene product] [NTNU.Curated, PAZAR, ReMap, RegNetwork, TRED, DoRothEA confidence A; PMID 22827437]
- HDAC4 (Histone deacetylase 4) induces transcription of [this gene product] [TRRUST; PMID 18045992]
- MAX (Protein max) induces transcription of [this gene product] [ORegAnno, DoRothEA confidence D; PMID 22951020]
- MYC (Myc proto-oncogene protein) represses transcription of [this gene product] [DoRothEA-A, HTRI, HTRIdb, ReMap, RegNetwork, TFactS, TRED, DoRothEA confidence A; PMID 12747840]
- SETBP1 (SET-binding protein) represses transcription of [this gene product] [TRRUST, DoRothEA confidence D; PMID 21233840]
- SP1 (Transcription factor Sp1) induces transcription of [this gene product] [NTNU.Curated, ReMap, DoRothEA confidence D; PMID 22827437]
- SP3 (Transcription factor Sp3) induces transcription of [this gene product] [NTNU.Curated; PMID 22827437]
- TFAP2A (Transcription factor AP-2-alpha) induces transcription of [this gene product] [NTNU.Curated; PMID 22827437]
- TP53 (Cellular tumor antigen p53) represses transcription of [this gene product] [ARACNe-GTEx, GEREDB, RegNetwork, TFactS, TRED, TRRUST, DoRothEA confidence A; PMID 10787423]
- hsa-miR-155* targets the mRNA of [this gene product] [ncRDeathDB; PMID 24343269]
- hsa-miR-155-5p targets the mRNA of [this gene product] [ncRDeathDB; PMID 24343269]
- hsa-miR-183 targets the mRNA of [this gene product] [miRTarBase; PMID 25152390]
- hsa-miR-31 targets the mRNA of [this gene product] [ncRDeathDB; PMID 24343269]
- hsa-miR-31* targets the mRNA of [this gene product] [ncRDeathDB; PMID 24343269]
- Binding partners, no direction known: CCNG1 [HPRD, Lit-BM-17, SPIKE, Wang; PMID 8887688, 16189514]; CCNG2 [HPRD, SPIKE; PMID 11956189, 16189514]; DVL1 [SPIKE; PMID 16547521]; MID1 [BioGRID, HINT, Lit-BM-17; PMID 15057556, 17438131, 25207814]; PPP2CA [HINT, Wang; PMID 19156129, 24100351, 25003389]

Intercellular roles and location: intracellular
NetPath pathways: Interleukin-11 (IL-11)
SignaLink pathways: T-cell receptor

Target: PTPA
Identifier: Q15257
Protein name: Serine/threonine-protein phosphatase 2A activator